One subsystem of sintGEM, a genome-scale metabolic model of Sungouiella intermedia: 2 reactions and 1 gene.

1. urea carboxylase, EC 3.5.1.54, 6.3.4.6
   ATP + bicarbonate + urea → ADP + H+ + phosphate + urea-1-carboxylic acid  (cytoplasm)
   Genes: YBR208C [Seq_5039]
   KEGG R00774; MetaNetX MNXR105149

2. allophanate hydrolase, EC 3.5.1.54, 6.3.4.6
   3 H+ + H2O + urea-1-carboxylic acid → 2 ammonium + 2 carbon dioxide  (cytoplasm)
   Genes: YBR208C [Seq_5039]
   MetaNetX MNXR95786

Subsystem: Atrazine degradation